Pathway: GMP biosynthesis
Organism: Archaeoglobus fulgidus (strain ATCC 49558 / DSM 4304 / JCM 9628 / NBRC 100126 / VC-16)

Class: Purine metabolism

Sub-pathway: GMP from XMP (L-Gln route)
Step 1 of 1: GMP synthase [glutamine-hydrolyzing] subunit A, gene guaAA (AF_1320), UniProt O28949, EC 6.3.5.2
  XMP + L-glutamine + ATP + H2O = GMP + L-glutamate + AMP + diphosphate + 2 H(+) [RHEA:11680]
  Evidence for the pathway: by sequence model
Step 1 of 1: GMP synthase [glutamine-hydrolyzing] subunit B, gene guaAB (AF_0253), UniProt O29986, EC 6.3.5.2
  XMP + L-glutamine + ATP + H2O = GMP + L-glutamate + AMP + diphosphate + 2 H(+) [RHEA:11680]
